Equation: N(5)-ethyl-L-glutamine + H2O = ethylamine + L-glutamate
Left side:
- N(5)-ethyl-L-glutamine [N5-ethyl-L-glutamine zwitterion]: CHEBI:58128; formula C7H14N2O3, charge 0; SMILES CCNC(=O)CC[C@H]([NH3+])C(=O)[O-]
- H2O [water]: CHEBI:15377; formula H2O, charge 0; SMILES O
Right side:
- ethylamine [ethylaminium]: CHEBI:566789; formula C2H8N, charge 1; SMILES CC[NH3+]
- L-glutamate [L-glutamate(1−)]: CHEBI:29985; formula C5H8NO4, charge -1; SMILES [NH3+][C@@H](CCC(=O)[O-])C(=O)[O-]
Reaction SMILES (left to right): CCNC(=O)CC[C@H]([NH3+])C(=O)[O-].[H]O[H]>>CC[NH3+].[NH3+][C@@H](CCC(=O)[O-])C(=O)[O-]
Status: approved, chemically balanced.

Enzyme classification: EC 3.5.1.65, theanine hydrolase
Gene Ontology function: GO:0050330 theanine hydrolase activity
Cross-references: MetaCyc THEANINE-HYDROLASE-RXN; KEGG R02930
Comment: Published in: Tsushida, T. and Takeo, T. An enzyme hydrolyzing L-theanine in tea leaves. Agric. Biol. Chem. 49 (1985) 2913–2917.
Rhea entry RHEA:18013.
